Map1lc3a, microtubule-associated protein 1 light chain 3 alpha (Rattus norvegicus)

Lipid-related gene in the LIPID MAPS Proteome Database (LMP013472). Gene ID 362245. UniProt Q6XVN8.

Alternate names: microtubule-associated proteins 1A/1B light chain 3A; MAP1A/MAP1B LC3 A; MAP1A/1B light chain 3 A; MAP1A/MAP1B light chain 3 A; autophagy-related protein LC3 A; MAP1 light chain 3-like protein 1; autophagy-related ubiquitin-like modifier LC3 A;
Map Location: 3q42
Summary: light chain subunit of MAP1A and MAP1B microtubule-associated proteins; mediates interactions between microtubules and the cytoskeleton [RGD, Feb 2006]
Function: Ubiquitin-like modifier involved in formation of autophagosomal vacuoles (autophagosomes). Whereas LC3s are involved in elongation of the phagophore membrane, the GABARAP/GATE-16 subfamily is essential for a later stage in autophagosome maturation (By similarity)
Ptm: Phosphorylation at Ser-12 by PKA inhibits conjugation to phosphatidylethanolamine (PE). Interaction with MAPK15 reduces the inhibitory phosphorylation and increases autophagy activity (By similarity)
Ptm: The precursor molecule is cleaved by ATG4B to form the cytosolic form, LC3-I. This is activated by APG7L/ATG7, transferred to ATG3 and conjugated to phospholipid to form the membrane-bound form, LC3-II
Similarity: Belongs to the ATG8 family
Subcellular Location: Cytoplasm, cytoskeleton. Endomembrane system; Lipid-anchor. Cytoplasmic vesicle, autophagosome membrane {ECO:0000250}; Lipid-anchor . Note=LC3-II binds to the autophagic membranes
Subunit: 3 different light chains, LC1, LC2 and LC3, can associate with MAP1A and MAP1B proteins (By similarity). Interacts with TP53INP2 (By similarity). Interacts with TP53INP1 and SQSTM1. Directly interacts with SQSTM1; this interaction leads to MAP1LC3A recruitment to inclusion bodies containing polyubiquitinated protein aggregates and to inclusion body degradation by autophagy (By similarity). Interacts with ATG13 and ULK1 (By similarity)
GO function: phosphatidylethanolamine binding (IEA)
GO process: autophagic vacuole assembly (IDA); autophagy (IDA); mitochondrion degradation (IEA)
GO component: autophagic vacuole (IDA); autophagic vacuole membrane (IDA); cytoplasm (IDA); cytoplasmic vesicle (IEA); cytosol (IDA); late endosome (IDA); microtubule (IEA); organelle membrane (IDA)
Domains: Autophagy protein Atg8 ubiquitin like; Ubiquitin-related domain